Reaction: ATP + Arg-Pro-Arg-Thr-Ser-Ser-Phe <-> ADP + Arg-Pro-Arg-Thr-Ser-Ser-phosphate-Phe (SABIO-RK)

Homo sapiens: non-specific serine/threonine protein kinase (EC 2.7.11.1).
  Arg-Pro-Arg-Thr-Ser-Ser-Phe + ATP => ADP + Arg-Pro-Arg-Thr-Ser-Ser-phosphate-Phe; rate law Michaelis-Menten; recombinant; pH 7.5, 30 °C; concentration(Arg-Pro-Arg-Thr-Ser-Ser-Phe) 0 to 3e-05 M, Km(Arg-Pro-Arg-Thr-Ser-Ser-Phe) 5e-06 M, concentration(unknown compound) 3.333e-09 M s^-1, Vmax 4.333e-06 mol s^-1 g^-1, concentration(ATP) 0.0001 M
Oryctolagus cuniculus: non-specific serine/threonine protein kinase (EC 2.7.11.1).
  ATP + Arg-Pro-Arg-Thr-Ser-Ser-Phe => ADP + Arg-Pro-Arg-Thr-Ser-Ser-phosphate-Phe; rate law Michaelis-Menten; pH 7.5, 30 °C; concentration(ATP) 0.0001 M, Km(Arg-Pro-Arg-Thr-Ser-Ser-Phe) 1.2e-05 M, Vmax 1.4e-05 mol s^-1 g^-1, concentration(Arg-Pro-Arg-Thr-Ser-Ser-Phe) 0 to 3e-05 M
Rattus norvegicus: non-specific serine/threonine protein kinase (EC 2.7.11.1), Rps6kb1 (P67999). Source: Molecular basis for the substrate specificity of protein kinase B; comparison with MAPKAP kinase-1 and p70 S6 kinase (PMID 8985174).
  Arg-Pro-Arg-Thr-Ser-Ser-Phe + ATP => ADP + Arg-Pro-Arg-Thr-Ser-Ser-phosphate-Phe; tissue liver; rate law Michaelis-Menten; pH 7.5, 30 °C; Vmax 1.175e-05 mol s^-1 g^-1, Km(Arg-Pro-Arg-Thr-Ser-Ser-Phe) 0.000125 M, concentration(ATP) 0.0001 M